guanosine-diphosphatase
Rhea reaction RHEA:22156

Enzyme classification: EC 3.6.1.42, guanosine-diphosphatase; EC 3.6.1.6, nucleoside diphosphate phosphatase
Equation: GDP + H2O = GMP + phosphate + H(+)
Left side:
- GDP [GDP(3−)]: CHEBI:58189; formula C10H12N5O11P2, charge -3; SMILES Nc1nc2c(ncn2[C@@H]2O[C@H](COP(=O)([O-])OP(=O)([O-])[O-])[C@@H](O)[C@H]2O)c(=O)[nH]1
- H2O [water]: CHEBI:15377; formula H2O, charge 0; SMILES O
Right side:
- GMP [guanosine 5'-monophosphate(2−)]: CHEBI:58115; formula C10H12N5O8P, charge -2; SMILES Nc1nc2c(ncn2[C@@H]2O[C@H](COP(=O)([O-])[O-])[C@@H](O)[C@H]2O)c(=O)[nH]1
- phosphate [hydrogenphosphate]: CHEBI:43474; formula HO4P, charge -2; SMILES O=P([O-])([O-])O
- H(+) [hydron]: CHEBI:15378; formula H, charge 1; SMILES [H+]
Reaction SMILES (left to right): NC1=NC2=C(N=CN2[C@@H]2O[C@H](COP(=O)([O-])OP(=O)([O-])[O-])[C@@H](O)[C@H]2O)C(=O)N1.[H]O[H]>>NC1=NC2=C(N=CN2[C@@H]2O[C@H](COP(=O)([O-])[O-])[C@@H](O)[C@H]2O)C(=O)N1.O=P([O-])([O-])O.[H+]
Status: approved, chemically balanced.
Gene Ontology function: GO:0004382 GDP phosphatase activity
Cross-references: EcoCyc GUANOSINE-DIPHOSPHATASE-RXN; MetaCyc GUANOSINE-DIPHOSPHATASE-RXN; Reactome R-HSA-8851225.6; KEGG R00328
Comment: RHEA:22156 part of RHEA:64904
Specific form of: a ribonucleoside 5'-diphosphate + H2O = a ribonucleoside 5'-phosphate + phosphate + H(+) (RHEA:36799)

Enzymes curated in Swiss-Prot (38 proteins, 17 organisms):
- Candida albicans (strain SC5314 / ATCC MYA-2876) (Yeast): GDA1, Guanosine-diphosphatase (Q8TGH6; experimental; PMID:12455990)
- Homo sapiens (Human): ENTPD6, Ectonucleoside triphosphate diphosphohydrolase 6 (O75354; experimental; PMID:10948193, PMID:14529283); ENTPD3, Ectonucleoside triphosphate diphosphohydrolase 3 (O75355; physiological direction left-to-right; experimental; PMID:10231536, PMID:11300774); ENTPD5, Nucleoside diphosphate phosphatase ENTPD5 (O75356; physiological direction left-to-right; experimental; PMID:15698960); GBP1, Guanylate-binding protein 1 (P32455; physiological direction left-to-right; experimental; PMID:16511497, PMID:28645896, PMID:32510692, PMID:32581219, PMID:39394410); ENTPD1, Ectonucleoside triphosphate diphosphohydrolase 1 (P49961; physiological direction left-to-right; experimental; PMID:8529670); GBP7, Guanylate-binding protein 7 (Q8N8V2; physiological direction left-to-right; by similarity); CANT1, Soluble calcium-activated nucleotidase 1 (Q8WVQ1; experimental; PMID:12234496, PMID:15006348, PMID:15248776, PMID:16835225); ENTPD4, Ectonucleoside triphosphate diphosphohydrolase 4 (Q9Y227; experimental; PMID:10858452, PMID:9556635); ENTPD2, Ectonucleoside triphosphate diphosphohydrolase 2 (Q9Y5L3; physiological direction left-to-right; experimental; PMID:10510450)
- Mus musculus (Mouse): Entpd2, Ectonucleoside triphosphate diphosphohydrolase 2 (O55026; physiological direction left-to-right; by similarity); Entpd1, Ectonucleoside triphosphate diphosphohydrolase 1 (P55772; physiological direction left-to-right; by similarity); Gbp1, Guanylate-binding protein 1 (Q01514; physiological direction left-to-right; by similarity); Entpd6, Ectonucleoside triphosphate diphosphohydrolase 6 (Q3U0P5; by similarity); Cant1, Soluble calcium-activated nucleotidase 1 (Q8VCF1; by similarity); Gbp7, Guanylate-binding protein 7 (Q91Z40; physiological direction left-to-right; experimental; PMID:21551061, PMID:31689351); Entpd4, Ectonucleoside triphosphate diphosphohydrolase 4 (Q9DBT4; physiological direction left-to-right; by similarity); Entpd5, Ectonucleoside triphosphate diphosphohydrolase 5 (Q9WUZ9; physiological direction left-to-right; experimental; PMID:21074248)
- Rattus norvegicus (Rat): Entpd2, Ectonucleoside triphosphate diphosphohydrolase 2 (O35795; physiological direction left-to-right; experimental; PMID:10231370, PMID:15362980, PMID:23830739); Entpd1, Ectonucleoside triphosphate diphosphohydrolase 1 (P97687; physiological direction left-to-right; experimental; PMID:22100451); Entpd5, Ectonucleoside triphosphate diphosphohydrolase 5 (Q6P6S9; physiological direction left-to-right; by similarity); Cant1, Soluble calcium-activated nucleotidase 1 (Q8K4Y7; experimental; PMID:12167635); Entpd6, Ectonucleoside triphosphate diphosphohydrolase 6 (Q9ER31; experimental; PMID:11042118)
- Schizosaccharomyces pombe (strain 972 / ATCC 24843) (Fission yeast): gdp1, Guanosine-diphosphatase (Q9UT35; physiological direction left-to-right; experimental; PMID:14612233)
- Staphylococcus aureus (strain N315): SA1684, Nucleoside triphosphate/diphosphate phosphatase (Q7A4T2; experimental; PMID:33955674)
- Staphylococcus aureus (strain NCTC 8325 / PS 47): SAOUHSC_02004, Nucleoside triphosphate/diphosphate phosphatase (Q2G2M8; experimental; PMID:27422825)
- Ailuropoda melanoleuca (Giant panda): ENTPD5, Ectonucleoside triphosphate diphosphohydrolase 5 (D2GZV9; physiological direction left-to-right; by similarity)
- Aspergillus fumigatus (strain ATCC MYA-4609 / CBS 101355 / FGSC A1100 / Af293) (Neosartorya fumigata): gda1, Probable guanosine-diphosphatase (Q8TGG8)
- Bos taurus (Bovine): ENTPD5, Ectonucleoside triphosphate diphosphohydrolase 5 (E1BPW0; physiological direction left-to-right; by similarity); ENTPD1, Ectonucleoside triphosphate diphosphohydrolase 1 (O18956; physiological direction left-to-right; by similarity)
- Chlorocebus aethiops (Green monkey) (Cercopithecus aethiops): GBP1, Guanylate-binding protein 1 (Q5D1D6; physiological direction left-to-right; by similarity)
- Gallus gallus (Chicken): ENTPD5, Ectonucleoside triphosphate diphosphohydrolase 5 (E1C1L6; physiological direction left-to-right; by similarity); ENTPD2, Ectonucleoside triphosphate diphosphohydrolase 2 (P79784; physiological direction left-to-right; by similarity)
- Kluyveromyces lactis (strain ATCC 8585 / CBS 2359 / DSM 70799 / NBRC 1267 / NRRL Y-1140 / WM37) (Yeast) (Candida sphaerica): GDA1, Guanosine-diphosphatase (Q9HEM6)
- Mesocricetus auratus (Golden hamster): ENTPD5, Ectonucleoside triphosphate diphosphohydrolase 5 (Q9QYC8; physiological direction left-to-right; by similarity)
- Pongo abelii (Sumatran orangutan) (Pongo pygmaeus abelii): GBP1, Guanylate-binding protein 1 (Q5RBE1; physiological direction left-to-right; by similarity)
- Saccharomyces cerevisiae (strain ATCC 204508 / S288c) (Baker's yeast): GDA1, Guanosine-diphosphatase (P32621)
- Sus scrofa (Pig): ENTPD1, Ectonucleoside triphosphate diphosphohydrolase 1 (Q9MYU4; physiological direction left-to-right; by similarity)

Literature: PMID:8529670, PMID:11425802, PMID:14612233, PMID:2989286, PMID:15102851, PMID:11041856, PMID:21074248
